Curated lipid reactions of one Mycobacterium tuberculosis H37Rv enzyme (SwissLipids):

- hexadecanoyl-CoA + 1-octanol => CoA + octyl palmitate [RHEA:44065]
- hexadecanoyl-CoA + nonan-1-ol => CoA + nonyl hexadecanoate [RHEA:44113]
- decan-1-ol + hexadecanoyl-CoA => decanyl hexadecanoate + CoA [RHEA:44097]
- hexadecanoyl-CoA + tetradecan-1-ol => CoA + myristyl palmitate [RHEA:44125]
- hexadecan-1-ol + hexadecanoyl-CoA => hexadecyl hexadecanoate + CoA [RHEA:38168]
- octadecan-1-ol + hexadecanoyl-CoA => octadecanyl hexadecanoate + CoA [RHEA:44121]
- eicosan-1-ol + hexadecanoyl-CoA => CoA + eicosanyl hexadecanoate [RHEA:44117]
- hexadecan-1-ol + (9E)-octadecenoyl CoA => CoA + hexadecanyl elaidate [RHEA:44129]
- hexadecan-1-ol + (9Z)-octadecenoyl-CoA => 1-O-hexadecyl (9Z)-octadecenoate + CoA [RHEA:38228]
- hexadecan-1-ol + dodecanoyl-CoA => CoA + hexadecanyl dodecanoate [RHEA:44137]
- octadecanoyl-CoA + hexadecan-1-ol => 1-O-hexadecyl octadecanoate + CoA [RHEA:38252]

Together, these records describe papA5 (Phthiocerol/phthiodiolone dimycocerosyl transferase, P9WIN5), Mycobacterium tuberculosis H37Rv.